IFNA14: pathway-derived functional interactions
Reactome functional interaction network. Organism: Homo sapiens.

- IFNA14 acts on [activation, catalysis, inhibition, same complex, shared input] IFNAR2, JAK1, STAT2.
- IFNA14 acts on [catalysis, inhibition, same complex, shared input] IFNAR1, TYK2.
- IFNA14 acts on and is acted on by [catalysis, shared input] IFNA1, IFNA10, IFNA16, IFNA17, IFNA2, IFNA21, IFNA4, IFNA5, IFNA6, IFNA7, IFNA8, IFNB1.
- IFNA14 acts on and is inhibited (-) by [catalysis, inhibition, same complex, shared input] STAT1.
- IFNA14 is acted on by [catalysis] PTPN1.
- IFNA14 is functionally linked, without direction, to [catalysis, inhibition] PTPN11, PTPN6.
- IFNA14 is functionally linked, without direction, to [same complex, same reaction, shared input] SOCS1, SOCS3.
- IFNA14 is functionally linked, without direction, to [same reaction] FOS, JUN, NFATC1, NFATC2, NFATC3.
- IFNA14 is inhibited by (-) [inhibition] RPS27A, UBA52, UBB, UBC.